Pathway figure: Current Advances in the Biosynthesis, Metabolism, and Transcriptional Regulation of Alpha-Tomatine in Tomato
Paper: Current Advances in the Biosynthesis, Metabolism, and Transcriptional Regulation of α-Tomatine in Tomato. Yuanyuan Liu, et al. Plants (Basel). 2023 Sep;12(18):3289. PMC10534454, F2
Possible Homo sapiens genes, matched automatically to the figure's text: PGA4

Caption: Putative biosynthetic pathway from cholesterol to α-tomatine. The black solid arrows indicate the single reaction step characterized previously. The names of the genes (enzymes) are depicted in red, and the enzymatic reactions are depicted in blue. 3βHSD, 3β-hydroxysteroid dehydrogenase; S5αR, steroid 5α-reductase.
